Organism: Mycobacterium tuberculosis (strain ATCC 25618 / H37Rv)

Member: Mannose-1-phosphate guanylyltransferase, gene manB (Rv3264c), UniProt L7N6A5, EC 2.7.7.13
  alpha-D-mannose 1-phosphate + GTP + H(+) => GDP-alpha-D-mannose + diphosphate [RHEA:15229] PMID:11302803, PMID:34644596
  Evidence for the pathway: experimental (PMID:34644596)

Pathway: Cell wall biogenesis in Mycobacterium tuberculosis (strain ATCC 25618 / H37Rv).
